Reaction: H+ + 5-Hydroxy-2-oxo-4-ureido-2,5-dihydro-1H-imidazole-5-carboxylate <-> CO2 + (R)(-)-Allantoin (SABIO-RK)